Ligand: datiscetin
Type: natural product

Targets:
1. TAS2R14 [TAS2R14] (agonist; pEC50 5.0; human; PMID 24117141)
2. TAS2R39 [TAS2R39] (agonist; pEC50 4.4; human; PMID 24117141)